Pathway figure: Inflammation in Cardiac Remodeling After Acute Myocardial Infarction
Paper: Role of Inflammation in Cardiac Remodeling After Acute Myocardial Infarction. Francisco A. Fonseca, et al. Front Physiol. 2022;13:927163. PMC9274081, F2
Text mining of the figure suggests these Homo sapiens genes: NLRP3, IL1B, CRP

Caption: NLRP3 activation triggers the inflammatory pathway of atherosclerosis in monocytes and macrophages resident cells. The ischemic insult due to ischemia and reperfusion after acute myocadial infarction activates the inflammatory pathway mediated by NLRP3. ROS—reactive oxygen species; NLRP3 - nucleotide-binding and oligomerization-like receptor pyrin domain-containing protein 3; IL—interleukin; SAA—serum amyloid A; CRP—C-reactive protein; TNF-alpha—tumour necrosis factor—alpha; PAI-1—plasminogen activator inhibitor type 1. NLRP3 inflammasome is a common inflammatory platform where many stimuli (e.g., cholesterol crystals, ischemic conditions) can activate IL-1beta triggering the inflammatory pathway, including IL-6. The activation of IL-1beta reduces contractility in response to beta adrenergic stimuli and is associated with ventricular remodeling. Further, increase in CRP levels can be used for monitoring of the low-grade inflammation.
